Canonical WNT signaling
Exosomes as a Novel Approach to Reverse Osteoporosis: A Review of the Literature. Xudong Xie, et al. Front Bioeng Biotechnol. 2020;8:594247. PMC7644826, F2

Canonical WNT signaling. A WNT ligand can activate the canonical signaling pathway through binding to a receptor complex formed by low-density lipoprotein (LDL)-related receptor (LRP)5/6 and Frizzled. This results in the translocation of hypophosphorylated β-catenin to the nucleus. In the inactive state, β-catenin is degraded by the proteasome after it becomes phosphorylated by the glycogen synthase kinase 3β(GSK3β)-Axin-casein kinase 1 (CK1)–adenomatous polyposis coli (APC) complex and subsequently ubiquitinated.

Text mining of the figure suggests these Homo sapiens genes: LRP6, LRP5, GSK3B, APC, CAT
